Cylc1 (MGI:MGI:1914657)
Organism: Mus musculus
Type: Gene Ontology causal activity model

Annotated activities:
- Cylc1 has no recorded biological process [no data found: GO_REF:0000015]
- Cylc1 has no recorded molecular function [no data found: GO_REF:0000015]
Other statements:
- Cylc1 (located in acrosomal matrix) [sequence orthology: GO_REF:0000008]